Reaction: Acyl-CoA + 1-(1-Alkenyl)-sn-glycero-3-phosphate <-> Coenzyme A + 2-Acyl-1-(1-alkenyl)-sn-glycero-3-phosphate (SABIO-RK)